Thiamine diphosphate biosynthesis in Burkholderia mallei (strain SAVP1)

Class: Cofactor biosynthesis

Member: Phosphomethylpyrimidine synthase, gene thiC (BMASAVP1_A1197), UniProt A1V2S9, EC 4.1.99.17
  5-amino-1-(5-phospho-beta-D-ribosyl)imidazole + S-adenosyl-L-methionine = 4-amino-2-methyl-5-(phosphooxymethyl)pyrimidine + CO + 5'-deoxyadenosine + formate + L-methionine + 3 H(+) [RHEA:24840]
  Cofactors: [4Fe-4S] cluster
  Function: Catalyzes the synthesis of the hydroxymethylpyrimidine phosphate (HMP-P) moiety of thiamine from aminoimidazole ribotide (AIR) in a radical S-adenosyl-L-methionine (SAM)-dependent reaction.
  Evidence for the pathway: by sequence model
